Pathway: dTTP biosynthesis
Organism: Shewanella piezotolerans (strain WP3 / JCM 13877)

Class: Pyrimidine metabolism

Member: Thymidylate synthase, gene thyA (swp_3793), UniProt B8CQK7, EC 2.1.1.45
  dUMP + (6R)-5,10-methylene-5,6,7,8-tetrahydrofolate = 7,8-dihydrofolate + dTMP [RHEA:12104]
  Location: Cytoplasm
  Function: Catalyzes the reductive methylation of 2'-deoxyuridine-5'-monophosphate (dUMP) to 2'-deoxythymidine-5'-monophosphate (dTMP) while utilizing 5,10-methylenetetrahydrofolate (mTHF) as the methyl donor and reductant in the reaction, yielding dihydrofolate (DHF) as a by-product. This enzymatic reaction provides an intracellular de novo source of dTMP, an essential precursor for DNA biosynthesis.
  Evidence for the pathway: by sequence model
